A KEGG ortholog group

Reactions catalysed:
ATP + (R)-Pantoate <=> ADP + (R)-4-Phosphopantoate (R09378)

Pathways:
Pantothenate and CoA biosynthesis (map00770)
Metabolic pathways (map01100)
Biosynthesis of cofactors (map01240)

Modules:
Coenzyme A biosynthesis, archaea, 2-oxoisovalerate => 4-phosphopantoate => CoA (M00914)

Functional classification:
Enzymes > 2. Transferases > 2.7  Transferring phosphorus-containing groups > 2.7.1  Phosphotransferases with an alcohol group as acceptor > 2.7.1.169  this ortholog

This ortholog is pantoate kinase.
KEGG ortholog K06982
Symbol: pok
EC: 2.7.1.169

Cross-references:
COG: COG1829

References:
Yokooji Y et al. Pantoate kinase and phosphopantothenate synthetase, two novel enzymes necessary for CoA biosynthesis in the Archaea. J Biol Chem 284:28137-45 (2009) doi:10.1074/jbc.M109.009696
